IC-asc-C7 (cpd39243) in ModelSEED biochemistry

formula C22H28NO7, charge -1; SMILES C[C@H](CCCCC(=O)[O-])O[C@@H]1O[C@@H](C)[C@H](OC(=O)c2c[nH]c3ccccc23)C[C@H]1O; InChIKey YRHZEQFAUQVVIS-FAVIALCLSA-M

ChEBI 166981

Consumed in:
- ATP + CoA + IC-asc-C7 <=> PPi + AMP + IC-asc-C7-CoA (rxn56058)
- ATP + H+ + IC-asc-C7 <=> PPi + IC-asc-C7-AMP (rxn56059)